Organism: Frankia alni (strain DSM 45986 / CECT 9034 / ACN14a)

Member: Coproporphyrin III ferrochelatase, gene cpfC (FRAAL4516), UniProt Q0RH75, EC 4.99.1.9
  coproporphyrin III + Fe(2+) => Fe-coproporphyrin III + 2 H(+) [RHEA:49572]
  Location: Cytoplasm
  Function: Involved in coproporphyrin-dependent heme b biosynthesis. Catalyzes the insertion of ferrous iron into coproporphyrin III to form Fe-coproporphyrin III.
  Evidence for the pathway: by sequence model

Pathway: protoheme biosynthesis (porphyrin-containing compound metabolism) in Frankia alni (strain DSM 45986 / CECT 9034 / ACN14a).
